Nr3c1: innate immunity interactions
Curated in InnateDB. Organism: Mus musculus.

Nr3c1 physically associates with Tbx21 (physical association). coimmunoprecipitation, T-lymphocyte, PMID 17215482
Nr3c1 physically associates with Tbx21 (physical association). coimmunoprecipitation, lymphocyte, PMID 17215482